MNXR187564: reaction in the MetaNetX namespace

Reaction: a deoxyribonucleic acid + H(+) + AMP = 3-Hydroxy-Terminated-DNAs + A-5-prime-PP-5-prime-DNA
Mass and charge balanced.

The same reaction in each source database:
- ModelSEED rxn47647: 3-Hydroxy-Terminated-DNAs + A-5-prime-PP-5-prime-DNA = AMP + H+ + DNA-N
